ascladiol
Homo sapiens, Comparative Toxicogenomics Database, MeSH C038422

Ascladiol results in increased expression of mRNA:
- EGR2, FOS (PMID 27913847)

Ascladiol results in decreased expression of mRNA:
- CLK1 (PMID 27913847)
